Reaction: O2 + 2-Oxoglutarate + RPS6-peptide <-> CO2 + Succinate + (3R)-3-Hydroxy-L-arginyl-peptide (SABIO-RK)

Homo sapiens: [protein]-arginine 3-hydroxylase (EC 1.14.11.73), RPS6 (P62753), KDM8 (Q8N371). Source: JMJD5 is a human arginyl C-3 hydroxylase (PMID 29563586).
  2-Oxoglutarate + RPS6-peptide + O2 => (3R)-3-Hydroxy-L-arginyl-peptide + Succinate + CO2; cofactor Fe2+; rate law Michaelis-Menten; recombinant; 37 °C; concentration(unknown compound) 1e-05 M, Km(2-Oxoglutarate) 9.5e-06 ± 2e-06 M, concentration(Fe2+) 0.0001 M, concentration(2-Oxoglutarate) 3e-06 to 0.00015 M, concentration(RPS6-peptide) 0.0001 M
Homo sapiens: [protein]-arginine 3-hydroxylase (EC 1.14.11.73), KDM8 (Q8N371), RPS6 (P62753). Source: JMJD5 is a human arginyl C-3 hydroxylase (PMID 29563586).
  2-Oxoglutarate + O2 + RPS6-peptide => (3R)-3-Hydroxy-L-arginyl-peptide + Succinate + CO2; cofactor Fe2+; rate law Michaelis-Menten; recombinant; 37 °C; Km(Fe2+) 2.7e-06 ± 7e-07 M, concentration(RPS6-peptide) 0.0001 M, concentration(2-Oxoglutarate) 0.0005 M, concentration(unknown compound) 1e-05 M, concentration(Fe2+) 3e-06 to 0.00015 M
  RPS6-peptide + O2 + 2-Oxoglutarate => (3R)-3-Hydroxy-L-arginyl-peptide + Succinate + CO2; cofactor Fe2+; rate law Michaelis-Menten; recombinant; 37 °C; concentration(RPS6-peptide) 3e-06 to 0.0003 M, concentration(2-Oxoglutarate) 0.0005 M, concentration(unknown compound) 1e-05 M, Km(RPS6-peptide) 6.04e-05 M, concentration(Fe2+) 0.0001 M